L-arginine biosynthesis in Yersinia pestis

Class: Amino-acid biosynthesis

Regulator: Arginine repressor, gene argR (YPO3517), UniProt Q8ZBA2
  Location: Cytoplasm
  Function: Regulates arginine biosynthesis genes.

Sub-pathway: L-ornithine from N(2)-acetyl-L-ornithine (linear)
Step 1 of 1: Acetylornithine deacetylase, gene argE (YPO3928), UniProt Q8ZA85, EC 3.5.1.16
  N(2)-acetyl-L-ornithine + H2O = L-ornithine + acetate [RHEA:15941]
  Cofactors: Zn(2+), Co(2+), glutathione
  Location: Cytoplasm
  Function: Catalyzes the hydrolysis of the amide bond of N(2)-acetylated L-amino acids. Cleaves the acetyl group from N-acetyl-L-ornithine to form L-ornithine, an intermediate in L-arginine biosynthesis pathway, and a branchpoint in the synthesis of polyamines.
  Evidence for the pathway: by sequence model

Sub-pathway: N(2)-acetyl-L-ornithine from L-glutamate
Step 1 of 4: Amino-acid acetyltransferase, gene argA (YPO1022), UniProt Q8ZH86, EC 2.3.1.1
  L-glutamate + acetyl-CoA = N-acetyl-L-glutamate + CoA + H(+) [RHEA:24292]
  Location: Cytoplasm
Step 2 of 4: Acetylglutamate kinase, gene argB (YPO3925), UniProt Q8ZA87, EC 2.7.2.8
  N-acetyl-L-glutamate + ATP = N-acetyl-L-glutamyl 5-phosphate + ADP [RHEA:14629]
  Location: Cytoplasm
  Function: Catalyzes the ATP-dependent phosphorylation of N-acetyl-L-glutamate.
  Evidence for the pathway: by sequence model
Step 3 of 4: N-acetyl-gamma-glutamyl-phosphate reductase, gene argC (YPO3927), UniProt Q8ZA86, EC 1.2.1.38
  N-acetyl-L-glutamate 5-semialdehyde + phosphate + NADP(+) = N-acetyl-L-glutamyl 5-phosphate + NADPH + H(+) [RHEA:21588]
  Location: Cytoplasm
  Evidence for the pathway: by sequence model
Step 4 of 4: Acetylornithine/succinyldiaminopimelate aminotransferase, gene argD (YPO0170), UniProt P59324, EC 2.6.1.11, 2.6.1.17
  N(2)-acetyl-L-ornithine + 2-oxoglutarate = N-acetyl-L-glutamate 5-semialdehyde + L-glutamate [RHEA:18049]
  N-succinyl-(2S,6S)-2,6-diaminopimelate + 2-oxoglutarate = (S)-2-succinylamino-6-oxoheptanedioate + L-glutamate [RHEA:11960]
  Cofactors: pyridoxal 5'-phosphate
  Location: Cytoplasm
  Evidence for the pathway: by sequence model

Sub-pathway: carbamoyl phosphate from bicarbonate
Step 1 of 1: Carbamoyl phosphate synthase small chain, gene carA (YPO0481), UniProt Q8ZIL5, EC 6.3.5.5
  hydrogencarbonate + L-glutamine + 2 ATP + H2O = carbamoyl phosphate + L-glutamate + 2 ADP + phosphate + 2 H(+) [RHEA:18633]
  L-glutamine + H2O = L-glutamate + NH4(+) [RHEA:15889]
  Function: Small subunit of the glutamine-dependent carbamoyl phosphate synthetase (CPSase). CPSase catalyzes the formation of carbamoyl phosphate from the ammonia moiety of glutamine, carbonate, and phosphate donated by ATP, constituting the first step of 2 biosynthetic pathways, one leading to arginine and/or urea and the other to pyrimidine nucleotides. The small subunit (glutamine amidotransferase) binds and cleaves glutamine to supply the large subunit with the substrate ammonia.
  Evidence for the pathway: by sequence model
Step 1 of 1: Carbamoyl phosphate synthase large chain, gene carB (YPO0482), UniProt Q8ZIL4, EC 6.3.4.16, 6.3.5.5
  hydrogencarbonate + L-glutamine + 2 ATP + H2O = carbamoyl phosphate + L-glutamate + 2 ADP + phosphate + 2 H(+) [RHEA:18633]
  hydrogencarbonate + NH4(+) + 2 ATP = carbamoyl phosphate + 2 ADP + phosphate + 2 H(+) [RHEA:18029]
  Cofactors: Mg(2+), Mn(2+)
  Evidence for the pathway: by sequence model

Sub-pathway: L-arginine from L-ornithine and carbamoyl phosphate
Step 1 of 3: Ornithine carbamoyltransferase, gene argI (YPO3446), UniProt Q8ZBG8, EC 2.1.3.3
  carbamoyl phosphate + L-ornithine = L-citrulline + phosphate + H(+) [RHEA:19513]
  Location: Cytoplasm
  Evidence for the pathway: by sequence model
Step 2 of 3: Argininosuccinate synthase, gene argG (YPO1570), UniProt Q8ZFV7, EC 6.3.4.5
  L-citrulline + L-aspartate + ATP = 2-(N(omega)-L-arginino)succinate + AMP + diphosphate + H(+) [RHEA:10932]
  Location: Cytoplasm
Step 3 of 3: Argininosuccinate lyase, gene argH (YPO3924), UniProt Q8ZA88, EC 4.3.2.1
  2-(N(omega)-L-arginino)succinate = fumarate + L-arginine [RHEA:24020]
  Location: Cytoplasm
  Evidence for the pathway: by sequence model
